# GABBR2-HTR1A complex

Organism: Homo sapiens
Source: CORUM
Cell line: HEK-293 cells
Purification: coimmunoprecipitation
Reference: PMID 11854302

Subunits (2):
- GABBR2 (gamma-aminobutyric acid type B receptor subunit 2): Gamma-aminobutyric acid type B receptor subunit 2
- HTR1A (5-hydroxytryptamine receptor 1A): 5-hydroxytryptamine receptor 1A

Functions: G protein-coupled receptor signaling pathway; serotonin receptor signaling pathway
